dCDP (cpd00533) in ModelSEED biochemistry

formula C9H12N3O10P2, charge -3, mass 385.0; SMILES Nc1ccn([C@H]2C[C@H](O)[C@@H](COP(=O)([O-])OP(=O)([O-])[O-])O2)c(=O)n1; InChIKey FTDHDKPUHBLBTL-SHYZEUOFSA-K

Synonyms: 2'-Deoxycytidine 5'-diphosphate; 2'-Deoxycytidine diphosphate; 2'-deoxycytidine diphosphate; 2'-deoxycytidine-5'-diphosphate; 2'-deoxycytosine 5'-diphosphate; deoxycytidine-diphosphate

KEGG C00705; MetaCyc DCDP; ChEBI 58593; BiGG dcdp

Formed in:
- ATP + dCMP <=> ADP + dCDP (rxn01219, EC 2.7.4.14, 2.7.4.25)
- Uridine + dCTP <=> H+ + UMP + dCDP (rxn01674, EC 2.7.1.48)
- dCTP + Cytidine <=> CMP + H+ + dCDP (rxn01705, EC 2.7.1.48)
- CDP + glutaredoxin (reduced) <=> H2O + dCDP + glutaredoxin (oxidized) (rxn09233)
- dCDP [inside] <=> dCDP [outside] (rxn09819)
- NAD + dCTP <=> NADP + H+ + dCDP (rxn10059, EC 2.7.1.23)
- H2O + dCTP => Phosphate + H+ + dCDP (rxn10584, EC 3.6.1.15)
- CDP + thioredoxin-dithiol <=> H2O + dCDP + trdox (rxn13080)
- CDP + Donor-H2 <=> H2O + dCDP + Acceptor (rxn21940, EC 1.17.4.-)
- H+ [outside] + dCDP [outside] <=> H+ [inside] + dCDP [inside] (rxn29858)
- dCTP [outside] + dCDP [inside] <=> dCTP [inside] + dCDP [outside] (rxn34495)
- dCTP + Deoxycytidine <=> H+ + dCMP + dCDP (rxn36683, EC 2.7.1.74)
- dCTP + phytolmonophosphate <=> dCDP + Phytyl diphosphate (rxn37296, EC 2.7.4.-)
- Pyruvate + dCTP <=> Phosphoenolpyruvate + H+ + dCDP (rxn54190)
Consumed in:
- H2O + dCDP => Phosphate + H+ + dCMP (rxn01221, EC 3.6.1.12, 3.6.1.6)
- ATP + dCDP <=> ADP + dCTP (rxn01673, EC 2.7.4.6)
- H2O + dCDP + trdox <=> CDP + trdrd (rxn06076, EC 1.17.4.1)
- H2O + dCDP + Ox-Thioredoxin <=> CDP + Red-Thioredoxin (rxn19277, EC 1.17.4.1)
- H2O + dCDP + Reduced-NrdH-Proteins <=> 4 H+ + CDP + Oxidized-NrdH-Proteins (rxn20782, EC 1.17.4.-)
- H2O + dCDP + Oxidized-NrdH-Proteins <=> CDP + Reduced-NrdH-Proteins (rxn48388)